References for The Outer Membrane Fimbrial Usher Porin (FUP) Family (TC 1.B.11)
============================================================

Burmølle, M., M.I. Bahl, L.B. Jensen, S.J. Sørensen, and L.H. Hansen. (2008). Type 3 fimbriae, encoded by the conjugative plasmid pOLA52, enhance biofilm formation and transfer frequencies in Enterobacteriaceae strains. Microbiol. 154: 187-195.
Cao, J., A.S. Khan, M.E. Bayer, and D.M. Schifferli. (1995). Ordered translocation of 987P fimbrial subunits through the outer membrane of Escherichia coli. J. Bacteriol. 177: 3704-3713.
Daniels, R. and S. Normark. (2008). Twin ushers guide pili across the bacterial outer membrane. Cell 133: 574-576.
Dodson, K.W., F. Jacob-Dubuisson, R.T. Striker, and S.J. Hultgren. (1993). Outer-membrane PapC molecular usher discriminately recognizes periplasmic chaperone-pilus subunit complexes. Proc. Natl. Acad. Sci. USA 90: 3670-3674.
Garnett, J.A., V.I. Martínez-Santos, Z. Saldaña, T. Pape, W. Hawthorne, J. Chan, P.J. Simpson, E. Cota, J.L. Puente, J.A. Girón, and S. Matthews. (2012). Structural insights into the biogenesis and biofilm formation by the Escherichia coli common pilus. Proc. Natl. Acad. Sci. USA 109: 3950-3955.
Henderson, N.S., S.S.K. So, C. Martin, R. Kulkarni, and D.G. Thanassi. (2004). Topology of the outer membrane usher PapC determined by site-directed fluorescence labeling. J. Biol. Chem. 279: 53747-53754.
Huang, Y., B.S. Smith, L.X. Chen, R.H. Baxter, and J. Deisenhofer. (2009). Insights into pilus assembly and secretion from the structure and functional characterization of usher PapC. Proc. Natl. Acad. Sci. USA 106: 7403-7407.
Li, H., L. Qian, Z. Chen, D. Thibault, G. Liu, T. Liu, and D.G. Thanassi. (2004). The outer membrane usher forms a twin-pore secretion complex. J. Mol. Biol. 344: 1397-1407.
Mapingire OS., Henderson NS., Duret G., Thanassi DG. and Delcour AH. (2009). Modulating effects of the plug, helix, and N- and C-terminal domains on channel properties of the PapC usher. J Biol Chem. 284(52):36324-33.
Mol, O. and B. Oudega. (1996).. Molecular and structural aspects of fimbriae biosynthesis and assembly in Escherichia coli. FEMS Microbiol. Rev. 19: 25-52.
Nuccio, S.P. and A.J. Bäumler. (2007). Evolution of the chaperone/usher assembly pathway: fimbrial classification goes Greek. Microbiol. Mol. Biol. Rev. 71: 551-575.
Omattage, N.S., Z. Deng, J.S. Pinkner, K.W. Dodson, F. Almqvist, P. Yuan, and S.J. Hultgren. (2018). Structural basis for usher activation and intramolecular subunit transfer in P pilus biogenesis in Escherichia coli. Nat Microbiol 3: 1362-1368.
Remaut, H., C. Tang, N.S. Henderson, J.S. Pinkner, T. Wang, S.J. Hultgren, D.G. Thanassi, G. Waksman, and H. Li. (2008). Fiber formation across the bacterial outer membrane by the chaperone/usher pathway. Cell 133: 640-652.
Ronald, L.S., O. Yakovenko, N. Yazvenko, S. Chattopadhyay, P. Aprikian, W.E. Thomas, and E.V. Sokurenko. (2008). Adaptive mutations in the signal peptide of the type 1 fimbrial adhesin of uropathogenic Escherichia coli. Proc. Natl. Acad. Sci. USA 105: 10937-10942.
Rudel, D., H. Tian, and R.J. Sommer. (2008). Wnt signaling in Pristionchus pacificus gonadal arm extension and the evolution of organ shape. Proc. Natl. Acad. Sci. USA 105: 10826-10831.
Ruer, S., G. Ball, A. Filloux, and S. de Bentzmann. (2008). The 'P-usher', a novel protein transporter involved in fimbrial assembly and TpsA secretion. EMBO. J. 27: 2669-2680.
Thanassi, D.G. (2002). Ushers and secretins: channels for the section of folded proteins across the bacterial outer membrane. J. Mol. Micobiol. Biotechnol. 4: 11-20.
Thanassi, D.G., E.T. Saulino, M.-J. Lombardo, R. Roth, J. Heuser, and S.J. Hultgren. (1998). The PapC usher forms an oligomeric channel: implications for pilus biogenesis across the outer membrane. Proc. Natl. Acad. Sci. USA 95: 3146-3151.
Valent, Q.A., J. Zaal, F.K. de Graaf, and B. Oudega. (1995). Subcellular localization and topology of the K88 usher FaeD in Escherichia coli. Mol. Microbiol. 16: 1243-1257.
Van Rosmalen, M. and M.H. Saier, Jr. (1993). Structural and evolutionary relationships between two families of bacterial extracytoplasmic chaperone proteins which function cooperatively in fimbrial assembly. Res. Microbiol. 144: 507-527.
Volkan, E., B.A. Ford, J.S. Pinkner, K.W. Dodson, N.S. Henderson, D.G. Thanassi, G. Waksman, and S.J. Hultgren. (2012). Domain activities of PapC usher reveal the mechanism of action of an Escherichia coli molecular machine. Proc. Natl. Acad. Sci. USA 109: 9563-9568.
Volkan, E., V. Kalas, J.S. Pinkner, K.W. Dodson, N.S. Henderson, T. Pham, G. Waksman, A.H. Delcour, D.G. Thanassi, and S.J. Hultgren. (2013). Molecular basis of usher pore gating in Escherichia coli pilus biogenesis. Proc. Natl. Acad. Sci. USA 110: 20741-20746.
Waksman, G. and S.J. Hultgren. (2009). Structural biology of the chaperone-usher pathway of pilus biogenesis. Nat. Rev. Microbiol. 7: 765-774.